Compound: Tributyl phosphate
KEGG compound C14439
Also called: TBP

## Properties
* Formula: C12H27O4P
* Exact mass: 266.1647
* Mol weight: 266.31

## Cross-references
* CAS: 126-73-8
* PubChem: 17395439
* NIKKAJI: J3.623D
